Phytoestrogens
Rattus norvegicus, Comparative Toxicogenomics Database, MeSH D048789

Phytoestrogens results in increased phosphorylation of protein:
- Akt1, Gsk3b (PMID 24726523)

Phytoestrogens results in decreased expression of mRNA:
- Ar, Esr1 (PMID 16731787)

Phytoestrogens results in increased expression of mRNA:
- Ar, Esr1 (PMID 16731787)

Interactions in context:
- 2-(4-morpholinyl)-8-phenyl-4H-1-benzopyran-4-one inhibits the reaction [Phytoestrogens results in increased phosphorylation of GSK3B protein] (PMID 24726523)
- Fulvestrant inhibits the reaction [Phytoestrogens results in increased phosphorylation of GSK3B protein] (PMID 24726523)
- 2-(4-morpholinyl)-8-phenyl-4H-1-benzopyran-4-one inhibits the reaction [Phytoestrogens results in increased expression of and results in increased activity of HMOX1 protein] (PMID 24726523)
- Fulvestrant inhibits the reaction [Phytoestrogens results in increased expression of and results in increased activity of HMOX1 protein] (PMID 24726523)
- NFE2L2 mutant form inhibits the reaction [Phytoestrogens results in increased expression of and results in increased activity of HMOX1 protein] (PMID 24726523)
- Phytoestrogens results in increased expression of and results in increased activity of HMOX1 protein (PMID 24726523)
- 2-(4-morpholinyl)-8-phenyl-4H-1-benzopyran-4-one inhibits the reaction [Phytoestrogens affects the localization of NFE2L2 protein] (PMID 24726523)
- Fulvestrant inhibits the reaction [Phytoestrogens affects the localization of NFE2L2 protein] (PMID 24726523)

Effects on cell and tissue processes:
- Fulvestrant inhibits the reaction [Phytoestrogens inhibits the reaction [APP protein alternative form results in increased autophagy]], in PC12 Cells (PMID 24726523)
- Phytoestrogens inhibits the reaction [APP protein alternative form results in increased autophagy], in PC12 Cells (PMID 24726523)
- 2-(4-morpholinyl)-8-phenyl-4H-1-benzopyran-4-one inhibits the reaction [Phytoestrogens inhibits the reaction [APP protein alternative form results in decreased cell population proliferation]], in PC12 Cells (PMID 24726523)
- Fulvestrant inhibits the reaction [Phytoestrogens inhibits the reaction [APP protein alternative form results in decreased cell population proliferation]], in PC12 Cells (PMID 24726523)
- NFE2L2 mutant form inhibits the reaction [Phytoestrogens inhibits the reaction [APP protein alternative form results in decreased cell population proliferation]], in PC12 Cells (PMID 24726523)
- Phytoestrogens inhibits the reaction [APP protein alternative form results in decreased cell population proliferation], in PC12 Cells (PMID 24726523)
- tin protoporphyrin IX inhibits the reaction [Phytoestrogens inhibits the reaction [APP protein alternative form results in decreased cell population proliferation]], in PC12 Cells (PMID 24726523)
- Fulvestrant inhibits the reaction [Phytoestrogens inhibits the reaction [APP protein alternative form results in increased mitochondrial depolarization]], in PC12 Cells (PMID 24726523)
- Phytoestrogens inhibits the reaction [APP protein alternative form results in increased mitochondrial depolarization], in PC12 Cells (PMID 24726523)
- 2-(4-morpholinyl)-8-phenyl-4H-1-benzopyran-4-one inhibits the reaction [Phytoestrogens inhibits the reaction [APP protein alternative form results in increased reactive oxygen species metabolic process]], in PC12 Cells (PMID 24726523)
- Fulvestrant inhibits the reaction [Phytoestrogens inhibits the reaction [APP protein alternative form results in increased reactive oxygen species metabolic process]], in PC12 Cells (PMID 24726523)
- Phytoestrogens inhibits the reaction [APP protein alternative form results in increased reactive oxygen species metabolic process], in PC12 Cells (PMID 24726523)
- tin protoporphyrin IX inhibits the reaction [Phytoestrogens inhibits the reaction [APP protein alternative form results in increased reactive oxygen species metabolic process]], in PC12 Cells (PMID 24726523)
- Fulvestrant inhibits the reaction [Phytoestrogens inhibits the reaction [APP protein alternative form results in increased release of cytochrome c from mitochondria]], in PC12 Cells (PMID 24726523)
- Phytoestrogens inhibits the reaction [APP protein alternative form results in increased release of cytochrome c from mitochondria], in PC12 Cells (PMID 24726523)
